# SIN3A histone deacetylase complex, ES cell-specific variant
Organism: Homo sapiens
Complex Portal accession: CPX-3323
Also called: mSIN3A complex; Sin3/HDAC corepressor complex; Sin3/HDAC co-repressor complex

A embryonic stem cell-specific histone deacetylation complex (HDAC) that is distinguished from the common SIN3A complex (CPX-3321) by the additional core subunits FAM60A, OCT, TET1. Negatively regulates gene expression of genes regulating G1/S and G2/M cell cycle transitions and required to promote rapid proliferation while preventing unscheduled differentiation. May bind to DNA directly via subunit FAM60A and is recruited to gene promoters by specific transcription factor such as REST (Q13127), RB (P06400), HBP1 (O60381), the Myc-inhibitors MXI1 (P50539) and MAD1L1/MAD1 (Q9Y6D9), KlF13 (Q9Y2Y9), FOXK1 (P85037) and FOXK2 (Q01167) as well as with the nuclear hormone repressors, NCOR1 (O75376) and NCOR2/SMRT (Q9Y618) and/or SWI/SNF chromatin remodelling complexes. Binds H3K4me2 and H3K4me3 histones via subunits ING1 and ING2 and hypoacetylated histones via subunits RBBP4 and RBBP7. Mutations that abrogate its repressor activity may activate the TGF-beta signaling pathway leading to changes in cell morphology and increase in cell migration related to cancer progression. Cancer cell lines appear to express canonical and mutated versions of SIN3A complexes. May include several accessory proteins such as BAHCC1 (Q9P281), BBX (Q8WY36), IRS4 (O14654), PHF23 (Q9BUL5), SAP18 (O00422) and TNRC18 (O15417).

Properties: MW: approx 1.2 MDa

Gene Ontology: histone binding (GO:0042393); positive regulation of stem cell population maintenance (GO:1902459); DNA binding transcription factor activity (GO:0003700); Sin3-type complex (GO:0070822); nucleus (GO:0005634); negative regulation of stem cell population maintenance (GO:1902455); negative regulation of transforming growth factor beta receptor signaling pathway (GO:0030512); negative regulation of cell migration (GO:0030336); negative regulation of transcription by RNA polymerase II (GO:0000122); histone deacetylase activity (GO:0004407)

Components:
OGT (UDP-N-acetylglucosamine--peptide N-acetylglucosaminyltransferase 110 kDa subunit, UniProt O15294)
SAP30 (Histone deacetylase complex subunit SAP30, UniProt O75446)
ARID4A (AT-rich interactive domain-containing protein 4A, UniProt P29374)
RBBP4 (Histone-binding protein RBBP4, UniProt Q09028)
HDAC1 (Histone deacetylase 1, UniProt Q13547)
RBBP7 (Histone-binding protein RBBP7, UniProt Q16576)
ARID4B (AT-rich interactive domain-containing protein 4B, UniProt Q4LE39)
BRMS1L (Breast cancer metastasis-suppressor 1-like protein, UniProt Q5PSV4)
TET1 (Methylcytosine dioxygenase TET1, UniProt Q8NFU7)
HDAC2 (Histone deacetylase 2, UniProt Q92769)
SIN3A (Paired amphipathic helix protein Sin3a, UniProt Q96ST3)
SAP130 (Histone deacetylase complex subunit SAP130, UniProt Q9H0E3)
ING2 (Inhibitor of growth protein 2, UniProt Q9H160)
SUDS3 (Sin3 histone deacetylase corepressor complex component SDS3, UniProt Q9H7L9)
SAP30L (Histone deacetylase complex subunit SAP30L, UniProt Q9HAJ7)
BRMS1 (Breast cancer metastasis-suppressor 1, UniProt Q9HCU9)
SINHCAF (SIN3-HDAC complex-associated factor, UniProt Q9NP50)
ING1 (Inhibitor of growth protein 1, UniProt Q9UK53)

EC: 3.5.1.98
Rhea reactions: RHEA:58196
Evidence: biological system reconstruction evidence based on inference from background scientific knowledge used in manual assertion (ECO:0005547)
References: PMID 11238380, PMID 14559996, PMID 20142042, PMID 24189169, PMID 33800128